L21_leader - Lactobacillaceae
Lactobacillaceae, RegPrecise 3

Biological process: Ribosome biogenesis
Regulator family: RF00559
Regulator type: RNA regulatory element
Genomes: Leuconostoc mesenteroides subsp. mesenteroides ATCC 8293 (2 genes); Oenococcus oeni PSU-1 (2 genes); Lactobacillus plantarum WCFS1 (3 genes); Lactobacillus johnsonii NCC 533 (2 genes); Lactobacillus acidophilus NCFM (2 genes); Pediococcus pentosaceus ATCC 25745 (3 genes); Lactobacillus sakei subsp. sakei 23K (3 genes); Lactobacillus delbrueckii subsp. bulgaricus ATCC BAA-365 (2 genes); Lactobacillus casei ATCC 334 (3 genes); Lactobacillus fermentum IFO 3956 (3 genes); Lactobacillus salivarius subsp. salivarius UCC118 (3 genes); Lactobacillus brevis ATCC 367 (3 genes); Lactobacillus helveticus DPC 4571 (2 genes); Lactobacillus reuteri JCM 1112 (3 genes); Lactobacillus rhamnosus GG (3 genes)

Regulated gene orthologs, most conserved first:
- rplU (LSU ribosomal protein L21p): 15 of 15 genomes (LEUM_1326, OEOE_0957, lp_1592, LJ1556, LBA1338, PEPE_0811, LSA0670, LBUL_1326, LSEI_1646, LAF_1269, LSL_0956, LVIS_0985, lhv_1424, LAR_1124, LGG_01690)
- rpmA (LSU ribosomal protein L27p): 15 of 15 genomes (LEUM_1325, OEOE_0958, lp_1594, LJ1555, LBA1337, PEPE_0813, LSA0672, LBUL_1325, LSEI_1644, LAF_1267, LSL_0954, LVIS_0983, lhv_1423, LAR_1122, LGG_01688)
- ysxB (FIG139598: Potential ribosomal protein): 9 of 15 genomes (lp_1593, PEPE_0812, LSA0671, LSEI_1645, LAF_1268, LSL_0955, LVIS_0984, LAR_1123, LGG_01689)
